Polychlorinated Biphenyls
Hediste diversicolor, Comparative Toxicogenomics Database, MeSH D011078

Polychlorinated Biphenyls results in decreased activity of protein:
- ACHE (PMID 17289233)
